mapenterol
Homo sapiens, Comparative Toxicogenomics Database, MeSH C583264

Mapenterol results in increased activity of protein:
- ADRB2 (PMID 34601065)

Effects on cell and tissue processes:
- [mapenterol results in increased activity of ADRB2 protein] which results in increased positive regulation of CREB transcription factor activity, in HEK293 Cells (PMID 34601065)
